MNXR115546: N-(long-chain-acyl)ethanolamine deacylase

Reaction: ethanolamine + a long-chain fatty acid = an N-(long-chain-acyl)ethanolamine + H2O
Not balanced or not checked.
EC numbers: 3.5.1.60 (N-(long-chain-acyl)ethanolamine deacylase)

The same reaction in each source database:
- MetaCyc 3.5.1.60-RXN: an N-(long-chain-acyl)ethanolamine + H2O => a long-chain fatty acid + ethanolamine
- ModelSEED rxn42216: H2O + CPD-571 = Aminoethanol + Long-Chain-Fatty-Acids
